Organism: Geobacillus kaustophilus (strain HTA426)

Sub-pathway: D-alanine from L-alanine
Step 1 of 1: Alanine racemase, gene alr (GK0231), UniProt Q5L3G4, EC 5.1.1.1
  L-alanine = D-alanine [RHEA:20249]
  Cofactors: pyridoxal 5'-phosphate
  Function: Catalyzes the interconversion of L-alanine and D-alanine. May also act on other amino acids.
  Evidence for the pathway: by sequence model

Pathway: D-alanine biosynthesis (amino-acid biosynthesis) in Geobacillus kaustophilus (strain HTA426).
